Melatonin biosynthesis in Pan troglodytes (Chimpanzee)

Class: Aromatic compound metabolism

Sub-pathway: melatonin from serotonin
Step 1 of 2: Serotonin N-acetyltransferase, gene AANAT, UniProt Q5IS55, EC 2.3.1.87
  a 2-arylethylamine + acetyl-CoA = an N-acetyl-2-arylethylamine + CoA + H(+) [RHEA:20497]
  serotonin + acetyl-CoA = N-acetylserotonin + CoA + H(+) [RHEA:25217]
  tryptamine + acetyl-CoA = N-acetyltryptamine + CoA + H(+) [RHEA:66196]
  2-phenylethylamine + acetyl-CoA = N-(2-phenylethyl)acetamide + CoA + H(+) [RHEA:66148]
  tyramine + acetyl-CoA = N-acetyltyramine + CoA + H(+) [RHEA:66136]
  Location: Cytoplasm
